Organism: Homo sapiens
Category: Metabolite Pathway / Drug Action

Summary
Brincidofovir is an oral lipid prodrug of cidofovir used in the treatment of human smallpox disease. It is a lipid conjugate pro-drug of the acyclic nucleotide analogue cidofovir. . Brincidofovir is a pro-drug comprising cidofovir conjugated to a lipid molecule - the lipid component mimics an endogenous lipid, lysophosphatidylcholine, which allows the molecule to hijack endogenous lipid uptake pathways to enter infected cells. Following uptake, the lipid molecule is cleaved to generate cidofovir, which is then phosphorylated to generate the active antiviral compound, cidofovir disphosphate. Cidofovir acts through the selective inhibition of viral DNA polymerase. After incorporation into the host cell, cidofovir is phosphorylated by pyruvate kinases to the active metabolite cidofovir diphosphate. Cidofovir diphosphate inhibits herpesvirus polymerases at concentrations that are 8- to 600-fold lower than those needed to inhibit human cellular DNA polymerase alpha, beta, and gamma(1,2,3). Incorporation of cidofovir into the growing viral DNA chain results in reductions in the rate of viral DNA synthesis. Less Viral DNA is transported into the nucleus, therefore, less viral DNA is integrated into the host DNA. Less viral proteins produced, fewer viruses can form.

Proteins
Solute carrier organic anion transporter family member 1B1 (SLCO1B1, Q9Y6L6); Pyruvate kinase isozymes R/L (PKLR, P30613)

Compounds and other labels in the diagram
Cidofovir; diphosphate; Magnesium; Potassium; Pyrophosphate

References
PMID 17139284, PMID 17016423, PMID 16048917, PMID 17913252, PMID 16304146, PMID 19275707, PMID 29126136, PMID 17724153, PMID 17904231, PMID 31932370, PMID 22391537, PMID 25304390, PMID 27851688, PMID 1896471, PMID 3126495, PMID 1445295, PMID 10358072, PMID 10601278, PMID 10644574

Pathway: Brincidofovir Action Pathway (SMP0125890, PW127462)